Organism: Streptococcus suis (strain 05ZYH33)

Sub-pathway: D-ribose 5-phosphate from D-ribulose 5-phosphate (non-oxidative stage)
Step 1 of 1: Ribose-5-phosphate isomerase A, gene rpiA (SSU05_1449), UniProt A4VWC6, EC 5.3.1.6
  aldehydo-D-ribose 5-phosphate = D-ribulose 5-phosphate [RHEA:14657]
  Evidence for the pathway: by sequence model

Pathway: pentose phosphate pathway (carbohydrate degradation) in Streptococcus suis (strain 05ZYH33).
